uncharacterized protein
KEGG ortholog K09166

Functional classification
KEGG Orthology (KO) > Not Included in Pathway or Brite > Poorly characterized > Function unknown

Genes in model organisms
Bacillus subtilis subsp. subtilis 168: yqjF
Mycobacterium tuberculosis H37Rv: Rv1927

Cross-references
COG: COG3361
